RPL23P6 (Homo sapiens): relations recorded in Comparative Toxicogenomics Database

RPL23P6 is affected by butan-1-ol [PMID 29432896].